Galactolipids
Homo sapiens, Comparative Toxicogenomics Database, MeSH D038983

Interactions in context:
- PNLIPRP2 protein results in increased metabolism of Galactolipids (PMID 17401110)
